Calvin cycle in Acaryochloris marina (strain MBIC 11017)

Class: Carbohydrate biosynthesis

Member: D-fructose 1,6-bisphosphatase class 2/sedoheptulose 1,7-bisphosphatase 1, gene AM1_2283, UniProt B0C1Z3, EC 3.1.3.11, 3.1.3.37
  beta-D-fructose 1,6-bisphosphate + H2O = beta-D-fructose 6-phosphate + phosphate [RHEA:11064]
  D-sedoheptulose 1,7-bisphosphate + H2O = D-sedoheptulose 7-phosphate + phosphate [RHEA:17461]
  Cofactors: Mn(2+)
Member: D-fructose 1,6-bisphosphatase class 2/sedoheptulose 1,7-bisphosphatase 2, gene AM1_5758, UniProt B0BZF8, EC 3.1.3.11, 3.1.3.37
  beta-D-fructose 1,6-bisphosphate + H2O = beta-D-fructose 6-phosphate + phosphate [RHEA:11064]
  D-sedoheptulose 1,7-bisphosphate + H2O = D-sedoheptulose 7-phosphate + phosphate [RHEA:17461]
  Function: Catalyzes the hydrolysis of fructose 1,6-bisphosphate (Fru 1,6-P2) and sedoheptulose 1,7-bisphosphate (Sed 1,7-P2) to fructose 6-phosphate and sedoheptulose 7-phosphate, respectively.
Member: Fructose-1,6-bisphosphatase class 1 1, gene fbp1 (AM1_2875), UniProt B0CAD9, EC 3.1.3.11
  beta-D-fructose 1,6-bisphosphate + H2O = beta-D-fructose 6-phosphate + phosphate [RHEA:11064]
  Cofactors: Mg(2+)
  Location: Cytoplasm
  Evidence for the pathway: by sequence model
Member: Fructose-1,6-bisphosphatase class 1 2, gene fbp2 (AM1_6321), UniProt B0C7G7, EC 3.1.3.11
  beta-D-fructose 1,6-bisphosphate + H2O = beta-D-fructose 6-phosphate + phosphate [RHEA:11064]
  Cofactors: Mg(2+)
  Location: Cytoplasm
  Evidence for the pathway: by sequence model
